Relations of Homo sapiens DUOX2 in Comparative Toxicogenomics Database, through Pathway Commons
Gene-to-gene relations here were derived automatically, often by joining two papers through a shared chemical. They need not mean that one gene acts on the other.

DUOX2 controls expression of IL12B [PMID 28673093].
DUOX2 has its expression controlled by IFNG; IL4; NOG [PMID 27188386]; SFPQ [PMID 32066060].
DUOX2 has its state changed by CXCL8 [PMID 25435355, 28238931]; HSPA1A [PMID 25435355, 31730894].
DUOX2 is affected by 4,4'-sulfonyldiphenol [PMID 33476716]; Arsenic Trioxide [PMID 20458559]; BKM120 [PMID 36139627]; Glucose [PMID 32942007]; Gold [PMID 28433809]; MeIQx [PMID 20816883]; S-(1,2-dichlorovinyl)-L-cysteine [PMID 35811015]; aflatoxin B1 [PMID 20106945, 21632981, 31555880]; amphotericin B [PMID 28534445]; benzo[a]pyrene [PMID 25435355, 27901495, 31555880]; cerium trichloride [PMID 28954213]; cyfluthrin [PMID 31330490]; desferrioxamine B [PMID 21703343]; dioxygen [PMID 35883890]; dorsomorphin [PMID 27188386]; entinostat [PMID 27188386]; lipopolysaccharide [PMID 35811015]; methyl vanillate [PMID 35523312]; methylarsonous acid [PMID 22108045, 25177542]; nickel atom [PMID 25583101]; paracetamol [PMID 22230336]; paraquat [PMID 22996356, 34097952]; phenylmercury acetate [PMID 26272509, 27188386]; poly(ethylene imine) [PMID 28433809]; quercetin [PMID 22996356].
DUOX2 is affected by sodium arsenite [PMID 28589171, 32066060]; sodium azide [PMID 16970942]; sotorasib [PMID 36139627]; trametinib [PMID 36139627].